EMID1: pathway-derived functional interactions
Reactome functional interaction network. Organism: Homo sapiens.

EMID1 is acted on by [catalysis] FUT10, FUT11.